TULP2: innate immunity interactions
Curated in InnateDB. Organism: Homo sapiens.

TULP2 interacts with ELAVL1 (physical association; TULP2 rna). anti bait coimmunoprecipitation, epithelial cell, cervical cancer cell line, PMID 19322201